4-hydroxy-2-oxoglutarate(2-) (Homo sapiens): relations recorded in Recon X
These relations were computed from reaction records, so a cited paper may support only one of the underlying steps.

4-hydroxy-2-oxoglutarate(2-) is produced from 2-oxoglutarate(2-) [PMID 13948827, 15849464]; Oxaloacetate [PMID 12660328, 15849464]; erythro-4-hydroxy-L-glutamate(1-) [PMID 12660328, 13948827, 15849464]; glyoxylate [PMID 9783918, 12660328, 14193832, 15849464]; pyruvate [PMID 9783918, 12660328, 14193832, 15849464].
4-hydroxy-2-oxoglutarate(2-) is used to produce glyoxylate [PMID 9783918, 12660328, 14193832, 15849464, 21998747]; pyruvate [PMID 9783918, 12660328, 14193832, 15849464, 21998747].